Phosphatase nudJ (nudJ, b1134, UniProt P0AEI6)

Organism: Escherichia coli K-12 MG1655
EC: 3.6.1.-
Location: Cytoplasmic
General function: Involved in hydrolase activity
Specific function: Catalyzes the hydrolysis of 4-amino-2-methyl-5- hydroxymethylpyrimidine pyrophosphate (HMP-PP) to 4-amino-2- methyl-5-hydroxymethylpyrimidine phosphate (HMP-P), and hydrolysis of thiamine pyrophosphate (TPP) to thiamine monophosphate (TMP). Can hydrolyze other substrates such as MeO-HMP-PP, CF(3)-HMP-PP and MeO-TPP. Is also a non-specific nucleoside tri- and diphosphatase that releases inorganic orthophosphate

Metabolites
2-Methyl-4-amino-5-hydroxymethylpyrimidine diphosphate; 4-Amino-2-methyl-5-phosphomethylpyrimidine; Guanosine diphosphate; Guanosine monophosphate; Hydrogen ion; Phosphate; Thiamine monophosphate; Thiamine pyrophosphate; Water

Gene Ontology
Function: catalytic activity; hydrolase activity

References
PMID 9278503, PMID 16738553, PMID 15292217, PMID 8905232, PMID 16766526